whole.brain
Organism: Homo sapiens
Source: TFcensus, tissue

Members (48):
1. ARNT2, ASCL1, BCL11A, BHLHE41, CAMTA1, CREB3, CUX2, DEAF1, EGR3, EGR4, EMX2, ETS2, ETV1, ETV5, FOXG1, HEY1, HIVEP2, HLF, LHX2, LHX6, MAFB, MAX, MEF2A, MEF2C, MYT1L, NEUROD2, NKX2-2, NPAS2, NR3C2, OLIG2, PEG3, PKNOX2, PRDM2, SALL2, SATB2, SOX10, SOX9, TCFL5, THRA, ZBTB16, ZBTB18, ZIC1, ZIM2, ZMAT3, ZNF365, ZNF423, ZNF536, ZSCAN18